Effect of acupuncture on BDNF signaling pathways in several nervous system diseases
Effect of acupuncture on BDNF signaling pathways in several nervous system diseases. Chenxin Miao, et al. Front Neurol. 2023;14:1248348. PMC10536971, F4

The effect of acupuncture on the BDNF/TrkB signaling pathway. Three major intracellular signaling pathways are activated after needling. The first pathway is the activation of the Ras-mitogen-activated protein kinase (MAPK) signaling cascade, which promotes neuronal differentiation and growth through MAPK/ERK kinase (MEK) and extracellular signal-regulated kinase (ERK). It activates the phosphatidylinositol 3-kinase (PI3K) cascade. Another pathway is the activation of phospholipase C-γ1 (PLC-γ1), which leads to the production of inositol trisphosphate (InsP3) and diacylglycerol (DAG). Whereas DAG stimulates protein kinase C (PKC) isoforms, InsP3 promotes Ca2+ release from internal stores and subsequent activation of Ca2+/calmodulin (Ca2+/CaM)-dependent protein kinases (CaMKII, CaMKK, and CaMKIV) These signaling pathways all regulate gene transcription and some may be involved in LTP. (This figure is drawn by Figdraw).
